# Cyproheptadine Drug Metabolism Action Pathway (PW144559)

Organism: Homo sapiens
Category: Drug Action

## Compounds and other labels in the diagram
Cyproheptadine